Pathway figure: Molecular regulation of exosome biogenesis and cargo selection - Exosome heterogeneity arises from coordinated molecular pathways
Paper: Exosomal bioactive molecules: molecular regulation, functional heterogeneity, and translational implications in disease diagnostics and therapeutics. Victor Uchenna Chigozie, et al. Clin Exp Med. 2026 Feb 27;26(1). PMC12979313, F5
Automatic matches of the figure's words to Homo sapiens gene names (unchecked): TSG101, HGS, STAM, PTMS
Automatic matches of the figure's words to Mus musculus gene names (unchecked): Tsg101, Hgs, Stam, Ptms

Caption: Molecular regulation of exosome biogenesis and cargo selection - Exosome heterogeneity arises from coordinated molecular pathways. The ESCRT machinery (HGS, TSG101, VPS4, STAM) governs membrane remodeling and cargo sequestration. RNA-binding proteins (RBPs) recognize sequence motifs to direct selective RNA loading. Lipid regulators, including ceramide and tetraspanin-rich domains, influence budding and packaging. Post-translational modifications (PTMs) act as molecular switches to modulate protein and RNA sorting. Together, these mechanisms shape the heterogeneity and functional specialization of exosomal populations
